Reaction: Beta Methylglucoside + H2O = D-glucose + methanol
Not balanced or not checked.

The same reaction in each source database:
- BiGG: D-Glucose + Methanol = H2O H2O + Beta Methylglucoside C7H14O6
- ModelSEED: H2O + beta-Methylglucoside = D-Glucose + Methanol

Names: Beta glucosidase; beta-glucosidase; BG(MBDG)
EC numbers: 3.2.1.21 (beta-glucosidase)
Source identifiers: BiGG BG_MBDG, ModelSEED rxn09979
MetaNetX MNXR96248
